A biochemical reaction

Equation
(S)-4-Hydroxymandelate + Oxygen <=> 4-Hydroxybenzaldehyde + Hydrogen peroxide + CO2

Compounds
Oxygen (C00007, O2)
CO2 (C00011, CO2)
Hydrogen peroxide (C00027, H2O2)
4-Hydroxybenzaldehyde (C00633, C7H6O2)
(S)-4-Hydroxymandelate (C03198, C8H8O4)

Substrate-product pairs
4-Hydroxybenzaldehyde / (S)-4-Hydroxymandelate (RC00768)
Oxygen / Hydrogen peroxide (RC02755)

Pathways
Aminobenzoate degradation (map00627)
Microbial metabolism in diverse environments (map01120)

This reaction is (S)-2-hydroxy-2-(4-hydroxyphenyl)acetate:oxygen 1-oxidoreductase.
KEGG reaction R02673

Enzymes
4-hydroxymandelate oxidase (decarboxylating) (EC 1.1.3.19)

Cross-references
RHEA: 15836
